Pathway figure: Iterative gene integration mediated by 26S rDNA and non-homologous end joining for the efficient production of lycopene in Yarrowia lipolytica
Paper: Iterative gene integration mediated by 26S rDNA and non-homologous end joining for the efficient production of lycopene in Yarrowia lipolytica. Zhen Luo, et al. Bioresour Bioprocess. 2023 Dec;10(1):83. PMC10992032, F1

Caption: Metabolic pathway of lycopene synthesis in Y. lipolytica. In the upstream pathway, lycopene precursors are produced from acetyl-CoA via the MVA pathway; in the downstream pathway, crt genes achieve the heterogeneous biosynthesis of lycopene in Y. lipolytica. The blue-colored text indicates the endogenous enzymes of Y. lipolytica, whereas the text in red indicates the heterogenous enzymes. ERG10/AtoB: acetyl-CoA thiolase, ERG13: HMG-CoA synthase, HMG1/HMGR: 3-hydroxy-3-methyl glutaryl coenzyme A reductase, ERG12: mevalonate kinase, ERG8: phosphomevalonate kinase, ERG19: mevalonate diphosphate decarboxylase, IDI: IPP isomerase, ERG20: geranyl/farnesyl diphosphate synthase, GGS1/crtE: geranylgeranyl diphosphate synthase, crtB: phytoene synthase, crtI: phytoene desaturase, MVA: mevalonic acid, IPP: isopentenyl diphosphate, DMAPP: dimethylallyl diphosphate, GPP: geranyl pyrophosphate, FPP: farnesyl diphosphate, GGPP: geranylgeranyl diphosphate
